Ortholog: CDGSH iron-sulfur domain-containing protein 3
KEGG ortholog K23886
Symbol: CISD3

## Functional classification
  KEGG Orthology (KO) > Not Included in Pathway or Brite > Unclassified: signaling and cellular processes > Transport

## Genes in model organisms
  Homo sapiens (human): CISD3
  Mus musculus (house mouse): Cisd3
  Drosophila melanogaster (fruit fly): CG3420
  Caenorhabditis elegans (nematode): cisd-3.1
  Rattus norvegicus (rat): Cisd3

## References
  Wiley SE et al. MitoNEET is an iron-containing outer mitochondrial membrane protein that regulates oxidative capacity. Proc Natl Acad Sci U S A 104:5318-23 (2007) PMID:17376863
